Curated chemical-gene interactions, Comparative Toxicogenomics Database
Organism: Homo sapiens

The compound results in increased expression of mRNA:
- FABP4 (PMID 15273253)

The compound results in increased activity of protein:
- PPARG (PMID 15273253)

Interactions in context:
- the compound inhibits the reaction [Ibuprofen inhibits the reaction [[IFNG protein co-treated with TNF protein] results in increased expression of BACE1 mRNA]] (PMID 14586007)
- the compound inhibits the reaction [Indomethacin inhibits the reaction [[IFNG protein co-treated with TNF protein] results in increased expression of BACE1 mRNA]] (PMID 14586007)

Compound: GW0072 (MeSH C119543)
